Text mining of the figure suggests these Mus musculus genes: Ifna, Khsrp, Hnrnpc

Caption: Schematic model of the potential mechanism of KHSRP regulation in the metastasis of lung cancer. In this proposed model, KHSRP can interact with HNRNPC and form a complex, activating the JAK-STAT1 signaling pathway and thus leading to the invasion and metastasis of lung cancer cells
Paper: RNA-binding protein KHSRP promotes tumor growth and metastasis in non-small cell lung cancer. Mingxia Yan, et al. J Exp Clin Cancer Res. 2019;38:478. PMC6882349, F8
Pathway figure: Schematic model of the potential mechanism of KHSRP regulation in the metastasis of lung cancer
